cobalt oxide
Homo sapiens, Comparative Toxicogenomics Database, MeSH C060728

Cobalt oxide analog results in increased expression of mRNA:
- ACKR2, ANGPTL4, APLN, AZU1, BHLHE40, BMAL2, BNIP3, BNIP3L, CCL28, EDN2, ERCC4, FPGS, GNL3L, GPI, HFE, HK2, HOOK3, ITGB2, KDM3A, MIF, NDRG1, NFIL3, PAG1, PDK1, PPP1R3C, PRKAR2A, RIMKLA, SLC2A1, TFRC, VLDLR, ZNF160, ZNF721 (PMID 24821434)
- HMOX1, ICAM1, SELE, VCAM1 (PMID 25526690)

Cobalt oxide analog results in decreased expression of mRNA:
- AKT1, APOBEC3F, CEBPA, HLA-DRB3, LTB, SECTM1, STAT5A, TIRAP, TLR6, TOLLIP (PMID 24821434)

Cobalt oxide results in increased expression of protein:
- CASP3, CASP8, TNF (PMID 25437709)

Cobalt oxide results in decreased expression of protein:
- BCL2, IL10 (PMID 25437709)

Cobalt oxide results in increased activity of protein:
- CASP3, CAT (PMID 23326189)

Cobalt oxide analog results in increased secretion of protein:
- CCL2, CXCL8 (PMID 25526690)

Cobalt oxide results in increased cleavage of protein:
- CASP3 (PMID 25639670)

Effects on cell and tissue processes:
- cobalt oxide results in increased apoptotic process, in Jurkat Cells (PMID 25639670)
- cobalt oxide results in increased apoptotic process, in K562 Cells (PMID 25639670)
- cobalt oxide results in increased apoptotic process, in Blood, Cell Line, Tumor (PMID 25639670)
- [cobalt oxide results in increased apoptotic process] which results in increased necrotic cell death, in Jurkat Cells (PMID 25639670)
- [cobalt oxide results in increased apoptotic process] which results in increased necrotic cell death, in K562 Cells (PMID 25639670)
- [cobalt oxide results in increased apoptotic process] which results in increased necrotic cell death, in Blood, Cell Line, Tumor (PMID 25639670)
- cobalt oxide analog results in decreased ATP biosynthetic process, in Aorta, Endothelial Cells, Cell Line (PMID 25526690)
- cobalt oxide analog results in decreased ATP biosynthetic process, in Human Umbilical Vein Endothelial Cells (PMID 25526690)
- cobalt oxide analog results in increased cell death, in Bronchi, Epithelial Cells, Cell Line, Transformed (PMID 24821434)
- cobalt oxide results in increased cell death, in Jurkat Cells (PMID 25639670)
- cobalt oxide results in increased cell death, in K562 Cells (PMID 25639670)
- cobalt oxide results in increased cell death, in Blood, Cell Line, Tumor (PMID 25639670)
- cobalt oxide results in increased cell death, in Blood, Cells, Cultured (PMID 25639670)
- cobalt oxide analog results in decreased cell population proliferation, in Aorta, Endothelial Cells, Cell Line (PMID 25526690)
- cobalt oxide analog results in decreased cell population proliferation, in Human Umbilical Vein Endothelial Cells (PMID 25526690)
- cobalt oxide analog results in increased cellular lipid catabolic process, in Human Umbilical Vein Endothelial Cells (PMID 25526690)
- cobalt oxide analog results in increased cellular lipid metabolic process, in Aorta, Endothelial Cells, Cell Line (PMID 25526690)
- cobalt oxide analog results in decreased glutathione biosynthetic process, in Human Umbilical Vein Endothelial Cells (PMID 25526690)
- cobalt oxide affects glutathione metabolic process, in Hep G2 Cells (PMID 23326189)
- [cobalt oxide affects glutathione metabolic process] which results in decreased abundance of Glutathione, in Hep G2 Cells (PMID 23326189)
- cobalt oxide results in increased lipid oxidation, in Lymphocytes, Cells, Cultured (PMID 25437709)
- cobalt oxide results in increased lipid oxidation, in Hep G2 Cells (PMID 23326189)
- [cobalt oxide results in increased lipid oxidation] which results in increased abundance of Malondialdehyde, in Hep G2 Cells (PMID 23326189)
- cobalt oxide analog results in increased negative regulation of mitotic cell cycle, in Aorta, Endothelial Cells, Cell Line (PMID 25526690)
- cobalt oxide analog results in increased negative regulation of mitotic cell cycle, in Human Umbilical Vein Endothelial Cells (PMID 25526690)
- cobalt oxide results in increased positive regulation of apoptotic process, in Hep G2 Cells (PMID 23326189)
- Acetylcysteine inhibits the reaction [cobalt oxide results in increased positive regulation of cell death], in Lymphocytes, Cells, Cultured (PMID 25437709)
- cobalt oxide results in increased positive regulation of cell death, in Lymphocytes, Cells, Cultured (PMID 25437709)
- cobalt oxide results in increased positive regulation of NAD(P)H oxidase activity, in Lymphocytes, Cells, Cultured (PMID 25437709)
- cobalt oxide results in decreased positive regulation of protein kinase B signaling, in Lymphocytes, Cells, Cultured (PMID 25437709)
- cobalt oxide results in increased positive regulation of reactive oxygen species biosynthetic process, in Lymphocytes, Cells, Cultured (PMID 25437709)
- cobalt oxide results in increased positive regulation of reactive oxygen species biosynthetic process, in Hep G2 Cells (PMID 23326189)
- cobalt oxide results in increased positive regulation of superoxide anion generation, in Lymphocytes, Cells, Cultured (PMID 25437709)
- cobalt oxide results in increased positive regulation of superoxide dismutase activity, in Lymphocytes, Cells, Cultured (PMID 25437709)
- cobalt oxide results in increased positive regulation of superoxide dismutase activity, in Hep G2 Cells (PMID 23326189)
- cobalt oxide results in increased positive regulation of vascular endothelial growth factor production, in Bone and Bones, Cell Line, Tumor (PMID 23498238)
- Acetylcysteine inhibits the reaction [cobalt oxide results in increased reactive oxygen species biosynthetic process], in Jurkat Cells (PMID 25639670)
- Acetylcysteine inhibits the reaction [cobalt oxide results in increased reactive oxygen species biosynthetic process], in K562 Cells (PMID 25639670)
- Acetylcysteine inhibits the reaction [cobalt oxide results in increased reactive oxygen species biosynthetic process], in Blood, Cell Line, Tumor (PMID 25639670)
- cobalt oxide results in increased reactive oxygen species biosynthetic process, in Jurkat Cells (PMID 25639670)
- cobalt oxide results in increased reactive oxygen species biosynthetic process, in K562 Cells (PMID 25639670)
- cobalt oxide results in increased reactive oxygen species biosynthetic process, in Blood, Cell Line, Tumor (PMID 25639670)
- cobalt oxide analog results in increased reactive oxygen species metabolic process, in Aorta, Endothelial Cells, Cell Line (PMID 25526690)
- cobalt oxide analog results in increased reactive oxygen species metabolic process, in Human Umbilical Vein Endothelial Cells (PMID 25526690)
